One subsystem of Smallbone2013 - Yeast metabolic model with modular rate law (BioModels BIOMD0000000472), a genome-scale metabolic model of Saccharomyces cerevisiae S288C: 9 reactions.
The model assigns no subsystems; reactions are grouped by the KEGG pathway of their KEGG reaction, so a group may be only a fragment of its pathway.

1. C-3 sterol keto reductase (4-methylzymosterol)
   3-dehydro-4-methylzymosterol + NADPH <=> 4alpha-methylzymosterol + NADP(+)  (cell)

2. C-14 sterol reductase
   4,4-dimethyl-5alpha-cholesta-8,14,24-trien-3beta-ol + NADPH <=> 14-demethyllanosterol + NADP(+)  (cell)

3. C-4 sterol methyl oxidase (4,4-dimethylzymosterol)
   14-demethyllanosterol + 3 NADPH + 3 oxygen <=> 4beta-methylzymosterol-4alpha-carboxylic acid + 3 NADP(+)  (cell)

4. C-s24 sterol reductase
   ergosta-5,7,22,24(28)-tetraen-3beta-ol + NADPH <=> ergosterol + NADP(+)  (cell)

5. cytochrome P450 lanosterol 14-alpha-demethylase (NADP)
   lanosterol + 3 NADPH + 3 oxygen <=> 4,4-dimethyl-5alpha-cholesta-8,14,24-trien-3beta-ol + formate + 3 NADP(+)  (cell)

6. squalene epoxidase (NADP)
   NADPH + oxygen + squalene <=> (S)-2,3-epoxysqualene + NADP(+)  (cell)

7. lanosterol synthase
   (S)-2,3-epoxysqualene <=> lanosterol  (cell)

8. S-adenosyl-methionine delta-24-sterol-c-methyltransferase
   S-adenosyl-L-methionine + zymosterol <=> fecosterol + S-adenosyl-L-homocysteine  (cell)

9. C-8 sterol isomerase
   fecosterol <=> episterol  (cell)

Subsystem: Steroid biosynthesis